Complex: CS-MAP3K7IP1-MAP3K7IP2 complex
Species: Homo sapiens
Database: CORUM
Functions: intracellular signal transduction
Purification: tandem affinity purification
Reference: PMID 14743216

Subunits (3):
- CS (citrate synthase): Citrate synthase, mitochondrial
- TAB1 (TGF-beta activated kinase 1 (MAP3K7) binding protein 1): TGF-beta-activated kinase 1 and MAP3K7-binding protein 1
- TAB2 (TGF-beta activated kinase 1 (MAP3K7) binding protein 2): TGF-beta-activated kinase 1 and MAP3K7-binding protein 2
